Organism: Homo sapiens

Regulation collected from pathway and interaction resources:
- BMPR2 (Bone morphogenetic protein receptor type-2) acts on [this gene product] [HPRD, PhosphoPoint; PMID 15188402]
- AR (Androgen receptor) regulates transcription of [this gene product] [HTRIdb; PMID 20610535]
- HIF1A (Hypoxia-inducible factor 1-alpha) regulates transcription of [this gene product] [HTRIdb; PMID 19828020]
- Binding partners, no direction known: ABL1 [DOMINO, SPIKE; PMID 17474147]; FYN [DOMINO, SPIKE; PMID 17474147]; STRN4 [HPRD, SPIKE; PMID 16169070]

Intercellular roles and location: intracellular, transmembrane

Target: NBEA
Identifier: Q8NFP9
Protein name: Neurobeachin